Pathway: (R)-pantothenate biosynthesis
Organism: Xanthomonas campestris pv. campestris (strain B100)

Class: Cofactor biosynthesis

Sub-pathway: (R)-pantoate from 3-methyl-2-oxobutanoate
Step 1 of 2: 3-methyl-2-oxobutanoate hydroxymethyltransferase, gene panB (xcc-b100_2495), UniProt B0RTU1, EC 2.1.2.11
  (6R)-5,10-methylene-5,6,7,8-tetrahydrofolate + 3-methyl-2-oxobutanoate + H2O = 2-dehydropantoate + (6S)-5,6,7,8-tetrahydrofolate [RHEA:11824]
  Cofactors: Mg(2+)
  Location: Cytoplasm
  Evidence for the pathway: by sequence model

Sub-pathway: beta-alanine from L-aspartate
Step 1 of 1: Aspartate 1-decarboxylase, gene panD (xcc-b100_2493), UniProt B0RTT9, EC 4.1.1.11
  L-aspartate + H(+) = beta-alanine + CO2 [RHEA:19497]
  Cofactors: pyruvate
  Location: Cytoplasm
  Function: Catalyzes the pyruvoyl-dependent decarboxylation of aspartate to produce beta-alanine.
  Evidence for the pathway: by sequence model

Sub-pathway: (R)-pantothenate from (R)-pantoate and beta-alanine
Step 1 of 1: Pantothenate synthetase, gene panC (xcc-b100_2494), UniProt B0RTU0, EC 6.3.2.1
  (R)-pantoate + beta-alanine + ATP = (R)-pantothenate + AMP + diphosphate + H(+) [RHEA:10912]
  Location: Cytoplasm
  Function: Catalyzes the condensation of pantoate with beta-alanine in an ATP-dependent reaction via a pantoyl-adenylate intermediate.
  Evidence for the pathway: by sequence model
